GSX2 (GS homeobox 2)
Signalling relations curated in SPIKE. Organism: Homo sapiens.

Interacts with: GRB2 [PMID 17474147]; MTTP [PMID 17474147]; ABL1 [PMID 17474147]